Urate catabolic process (Mouse)
GO-CAM causal activity model. Organism: Mus musculus.

Activities:
1. 2-oxo-4-hydroxy-4-carboxy-5-ureidoimidazoline decarboxylase activity, enabled by Urad [direct assay: PMID 16462750]
   occurs in: peroxisome [PMID 16462750]
   output: allantoin [PMID 16462750]
   part of: urate catabolic process (primary output allantoin) [PMID 16462750]
2. urate oxidase activity, enabled by Uox [direct assay: PMID 16462750]
   occurs in: peroxisome [PMID 3200253]
   part of: urate catabolic process (primary output allantoin) [PMID 16462750]
3. hydroxyisourate hydrolase activity, enabled by Urah [direct assay: PMID 16462750]
   occurs in: peroxisome [PMID 16462750]
   part of: urate catabolic process (primary output allantoin) [PMID 16462750]

Gene products: Uox, Urad, Urah